# gastrin releasing peptide(14-27) (human)
Type: peptide

Targets:
1. BB1 receptor [Nmbr] (agonist, full agonist; pIC50 6.6; rat; PMID 21729729)
2. BB1 receptor [NMBR] (agonist, full agonist; pIC50 6.8-6.9; human; PMID 21729729)
3. BB2 receptor [GRPR] (agonist, full agonist, selective; pIC50 9.7-9.8; human; PMID 21729729)